L-arginine biosynthesis in Debaryomyces hansenii (strain ATCC 36239 / CBS 767 / BCRC 21394 / JCM 1990 / NBRC 0083 / IGC 2968) (Yeast) (Torulaspora hansenii)

Class: Amino-acid biosynthesis

Sub-pathway: L-ornithine and N-acetyl-L-glutamate from L-glutamate and N(2)-acetyl-L-ornithine (cyclic)
Step 1 of 1: Arginine biosynthesis bifunctional protein ArgJ, mitochondrial, gene DEHA2F19382g, UniProt Q6BKT4, EC 2.3.1.35, 2.3.1.1
  N(2)-acetyl-L-ornithine + L-glutamate = N-acetyl-L-glutamate + L-ornithine [RHEA:15349]
  L-glutamate + acetyl-CoA = N-acetyl-L-glutamate + CoA + H(+) [RHEA:24292]
  Location: Mitochondrion matrix
  Evidence for the pathway: by sequence model

Sub-pathway: N(2)-acetyl-L-ornithine from L-glutamate
Step 1 of 4: Amino-acid acetyltransferase, mitochondrial, gene ARG2 (DEHA2A04708g), UniProt Q6BZ43, EC 2.3.1.1
  L-glutamate + acetyl-CoA = N-acetyl-L-glutamate + CoA + H(+) [RHEA:24292]
  Location: Mitochondrion
  Function: N-acetylglutamate synthase involved in arginine biosynthesis.
Step 1 of 4: Arginine biosynthesis bifunctional protein ArgJ, mitochondrial, gene DEHA2F19382g, UniProt Q6BKT4, EC 2.3.1.35, 2.3.1.1
  N(2)-acetyl-L-ornithine + L-glutamate = N-acetyl-L-glutamate + L-ornithine [RHEA:15349]
  L-glutamate + acetyl-CoA = N-acetyl-L-glutamate + CoA + H(+) [RHEA:24292]
  Location: Mitochondrion matrix
  Evidence for the pathway: by sequence model
Step 4 of 4: Acetylornithine aminotransferase, mitochondrial, gene ARG8 (DEHA2C09042g), UniProt Q6BUP9, EC 2.6.1.11
  N(2)-acetyl-L-ornithine + 2-oxoglutarate = N-acetyl-L-glutamate 5-semialdehyde + L-glutamate [RHEA:18049]
  Cofactors: pyridoxal 5'-phosphate
  Location: Mitochondrion matrix

Sub-pathway: carbamoyl phosphate from bicarbonate
Step 1 of 1: Carbamoyl phosphate synthase arginine-specific small chain, gene CPA1 (DEHA2G02618g), UniProt Q6BJG4, EC 6.3.5.5
  hydrogencarbonate + L-glutamine + 2 ATP + H2O = carbamoyl phosphate + L-glutamate + 2 ADP + phosphate + 2 H(+) [RHEA:18633]
  L-glutamine + H2O = L-glutamate + NH4(+) [RHEA:15889]
  Location: Mitochondrion matrix
  Function: Small subunit of the arginine-specific carbamoyl phosphate synthase (CPSase). CPSase catalyzes the formation of carbamoyl phosphate from the ammonia moiety of glutamine, carbonate, and phosphate donated by ATP, the first step of the arginine biosynthetic pathway. The small subunit (glutamine amidotransferase) binds and cleaves glutamine to supply the large subunit with the substrate ammonia.
  Evidence for the pathway: by similarity
